A lipid-related gene of Homo sapiens (LIPID MAPS Proteome Database).

EC Number: 3.4.24.85
Summary: This gene encodes a intramembrane zinc metalloprotease, which is essential in development. This protease functions in the signal protein activation involved in sterol control of transcription and the ER stress response. Mutations in this gene have been associated with ichthyosis follicularis with atrichia and photophobia (IFAP syndrome); IFAP syndrome has been quantitatively linked to a reduction in cholesterol homeostasis and ER stress response.[provided by RefSeq, Aug 2009]
Catalytic Activity: Cleaves several transcription factors that are type-2 transmembrane proteins within membrane-spanning domains. Known substrates include sterol regulatory element-binding protein (SREBP) -1, SREBP-2 and forms of the transcriptional activator ATF6. SREBP-2 is cleaved at the site 477-DRSRILL- - CVLTFLCLSFNPLTSLLQWGGA-505. The residues Asn-Pro, 11 residues distal to the site of cleavage in the membrane-spanning domain, are important for cleavage by S2P endopeptidase. Replacement of either of these residues does not prevent cleavage, but there is no cleavage if both of these residues are replaced.
Cofactor: Name=Zn(2+); Xref=ChEBI
Disease: IFAP syndrome with or without BRESHECK syndrome (IFAPS) [MIM
Disease: Keratosis follicularis spinulosa decalvans X-linked (KFSDX) [MIM
Disease: Olmsted syndrome, X-linked (OLMSX) [MIM
Function: Intramembrane proteolysis of sterol-regulatory element- binding proteins (SREBPs) within the first transmembrane segment thereby releasing the N-terminal segment with a portion of the transmembrane segment attached. Site-2 cleavage comes after site-1 cleavage which takes place in the lumenal loop.
Similarity: Belongs to the peptidase M50A family.
Subcellular Location: Membrane ; Multi-pass membrane protein . Cytoplasm .
Tissue Specificity: Expressed in heart, brain, placenta, lung, liver, muscle, kidney and pancreas.
KEGG pathways: Protein processing in endoplasmic reticulum
Reactome pathways: Regulation of cholesterol biosynthesis by SREBP (SREBF)
GO function: metal ion binding (IEA); metalloendopeptidase activity (TAS)
GO process: activation of signaling protein activity involved in unfolded protein response (TAS); cellular protein metabolic process (TAS); cholesterol metabolic process (TAS); endoplasmic reticulum unfolded protein response (TAS); small molecule metabolic process (TAS)
GO component: cytoplasm (IDA); Golgi membrane (TAS); integral component of membrane (TAS)
Domains: Membrane-bound transcription factor site-2 protease; PDZ domain; Peptidase_M50

Name of this entry: MBTPS2, membrane-bound transcription factor peptidase, site 2 (Homo sapiens).